Szappanos2011_GeneticInteractionNetwork_YeastMetabolism (BioModels MODEL1107190000): GlycolysisGluconeogenesis
Organism: Saccharomyces cerevisiae
22 reactions and 29 genes.

1. enolase (ENO), EC 4.2.1.11
   D Glycerate 2 phosphate ⇌ H2O + Phosphoenolpyruvate  (cytosol)
   Genes: ERR2 or ENO1 or ENO2 or ERR1 or ERR3

2. pyruvate kinase (PYK), EC 2.7.1.40
   ADP + H + Phosphoenolpyruvate → ATP + Pyruvate  (cytosol)
   Genes: CDC19 or PYK2

3. D Fructose 1 phosphate D glyceraldehyde 3 phosphate lyase (FBA2), EC 4.1.2.13
   D Fructose 1 phosphate ⇌ Dihydroxyacetone phosphate + D Glyceraldehyde  (cytosol)
   Genes: FBA1

4. fructose bisphosphate aldolase (FBA), EC 4.1.2.13
   D Fructose 1 6 bisphosphate ⇌ Dihydroxyacetone phosphate + Glyceraldehyde 3 phosphate  (cytosol)
   Genes: FBA1

5. Sedoheptulose 1 7 bisphosphate D glyceraldehyde 3 phosphate lyase (FBA3), EC 4.1.2.13
   Sedoheptulose 1 7 bisphosphate ⇌ Dihydroxyacetone phosphate + D Erythrose 4 phosphate  (cytosol)
   Genes: FBA1

6. triose phosphate isomerase (TPI), EC 5.3.1.1
   Dihydroxyacetone phosphate ⇌ Glyceraldehyde 3 phosphate  (cytosol)
   Genes: TPI1

7. glyceraldehyde 3 phosphate dehydrogenase (GAPD), EC 1.2.1.12
   Glyceraldehyde 3 phosphate + NAD+ + Phosphate ⇌ 3 Phospho D glyceroyl phosphate + H + Nicotinamide adenine dinucleotide reduced  (cytosol)
   Genes: TDH1 or TDH2 or TDH3

8. Diphosphoglyceromutase (DPGM), EC 5.4.2.4
   3 Phospho D glyceroyl phosphate ⇌ 2 3 Disphospho D glycerate + H  (cytosol)
   Genes: GPM1

9. phosphoglycerate kinase (PGK), EC 2.7.2.3
   3 Phospho D glycerate + ATP ⇌ 3 Phospho D glyceroyl phosphate + ADP  (cytosol)
   Genes: PGK1

10. Glucokinase (GLUK), EC 2.7.1.2
   ATP + D Glucose → ADP + beta D glucose 6 phosphate + H  (cytosol)
   Genes: GLK1

11. Glucose 6 phosphate isomerase (G6PI), EC 5.3.1.9
   D Glucose 6 phosphate ⇌ beta D glucose 6 phosphate  (cytosol)
   Genes: PGI1

12. Glucose 6 phosphate isomerase (G6PI3), EC 5.3.1.9
   beta D glucose 6 phosphate ⇌ D Fructose 6 phosphate  (cytosol)
   Genes: PGI1

13. phosphofructokinase (PFK), EC 2.7.1.11
   ATP + D Fructose 6 phosphate → ADP + D Fructose 1 6 bisphosphate + H  (cytosol)
   Genes: PFK1 and PFK2

14. glucose 6 phosphate isomerase (PGI), EC 5.3.1.9
   D Glucose 6 phosphate ⇌ D Fructose 6 phosphate  (cytosol)
   Genes: PGI1

15. hexokinase D glucoseATP (HEX1), EC 2.7.1.1
   ATP + D Glucose → ADP + D Glucose 6 phosphate + H  (cytosol)
   Genes: HXK1 or HXK2 or GLK1

16. hexokinase D mannoseATP (HEX4), EC 2.7.1.7
   ATP + D Mannose → ADP + H + D Mannose 6 phosphate  (cytosol)
   Genes: HXK1 or HXK2

17. hexokinase D fructoseATP (HEX7), EC 2.7.1.1
   ATP + D Fructose → ADP + D Fructose 6 phosphate + H  (cytosol)
   Genes: HXK1 or HXK2

18. pyruvate dehydrogenase dihydrolipoamide dehydrogenase (PDHcm), EC 1.8.1.4
   Dihydrolipoamide + NAD+ → H + Lipoamide + Nicotinamide adenine dinucleotide reduced  (mitochondria)
   Genes: KGD1 and KGD2 and LPD1

19. pyruvate dehydrogenase (PDHm), EC 1.2.4.1
   CoA + NAD+ + Pyruvate → Acetyl CoA + CO2 + Nicotinamide adenine dinucleotide reduced  (mitochondria)
   Genes: (PDB1 and PDA1) and LAT1 and LPD1 and PDX1

20. Phosphofructokinase (PFK_2), EC 2.7.1.11
   ATP + D Tagatose 6 phosphate → ADP + H + D Tagatose 1 6 biphosphate  (cytosol)
   Genes: PFK1 and PFK2

21. phosphofructokinase s7p (PFK_3), EC 2.7.1.11
   ATP + Sedoheptulose 7 phosphate → ADP + H + Sedoheptulose 1 7 bisphosphate  (cytosol)
   Genes: PFK1 and PFK2

22. phosphoglycerate mutase (PGM), EC 5.4.2.1
   D Glycerate 2 phosphate ⇌ 3 Phospho D glycerate  (cytosol)
   Genes: GPM1 or GPM2 or GPM3

Genes: GPM1, ERR2, ENO1, ENO2, ERR1, ERR3, FBA1, PGI1, TDH1, TDH2, TDH3, GLK1, HXK1, HXK2, KGD1, KGD2, LPD1, PDB1, PDA1, LAT1, PDX1, PFK1, PFK2, PGK1, GPM2, GPM3, CDC19, PYK2, TPI1